Class: enzyme

Ligands:
- CCT244747 (inhibitor, inhibition; human; PMID 23082860)

Target: BR serine/threonine kinase 1
Family: BRSK subfamily
Genes: human BRSK1; mouse Brsk1; rat Brsk1